45 kDa calcium-binding protein (gene SDF4, UniProt Q3ZBZ1, BMDBP02792)

Organism: Bos taurus
Type: enzyme
General function: Involved in calcium ion binding
Specific function: May regulate calcium-dependent activities in the endoplasmic reticulum lumen or post-ER compartment.

Associated metabolites
Calcium